Organism: Homo sapiens
Category: Metabolite Pathway / Metabolic

Compounds and other labels in the diagram
Gentian Violet

Pathway: Gentian Violet Drug Metabolism Pathway (SMP0145320)